A drug

[Properties]
Formula: C3508H5440N922O1096S32
Exact mass: 79042.9351
Mol weight: 79092.39
Type: Peptide
Sequence: MHVAQPAVVL ASSRGIASFV CEYASPGKYT EVRVTVLRQA DSQVTEVCAA TYMMGNELTF LDDSICTGTS SGNQVNLTIQ GLRAMDTGLY ICKVELMYPP PYYEGIGNGT QIYVIDPEPC PDSDQEPKSS DKTHTSPPSP APELLGGSSV FLFPPKPKDT LMISRTPEVT CVVVDVSHED PEVKFNWYVD GVEVHNAKTK PREEQYNSTY RVVSVLTVLH QDWLNGKEYK CKVSNKALPA PIEKTISKAK GQPREPQVYT LPPSRDELTK NQVSLTCLVK GFYPSDIAVE WESNGQPENN YKTTPPVLDS DGSFFLYSKL TVDKSRWQQG NVFSCSVMHE ALHNHYTQKS LSLSPGK (Disulfide bridge: 21-92, 48-66, 171-231, 277-335, 120-120')

[Efficacy]
Antirheumatic, Immunosuppressant

[Diseases]
Organ rejection, kidney transplant

[Targets]
CD80
CD86

[Pathways of the targets]
Cell adhesion molecule (CAM) interaction (hsa04514)
Intestinal immune network for IgA production (hsa04672)
Allograft rejection (hsa05330)

Name of this drug: Belatacept (USAN/INN)
KEGG drug D03222
Also called: Nulojix (TN)

[Classification]
Anatomical Therapeutic Chemical (ATC) classification > L ANTINEOPLASTIC AND IMMUNOMODULATING AGENTS > L04 IMMUNOSUPPRESSANTS > L04A IMMUNOSUPPRESSANTS > L04AA Selective immunosuppressants > L04AA28 Belatacept
USP drug classification > Immunological Agents > Immunological Agents, Other > Selective T-cell costimulation modulators > Belatacept
Target-based classification of drugs > Cell surface molecules and ligands > Other cell surface molecules > CD molecules > CD80
Target-based classification of drugs > Cell surface molecules and ligands > Other cell surface molecules > CD molecules > CD86
New drug approvals in the USA [br08319.html] > New molecular entities and new therapeutic biological products
New drug approvals in Europe [br08329.html] > European public assessment reports (EPAR) authorised medicine
New drug approvals in the USA, Europe and Japan [br08328.html] > Approval dates by FDA, EMA and PMDA

[Comment]
Fusion protein (extracellular domain of CTLA4 fused to Fc of a human IgG1)
Prevention of allograft rejection in recipients of solid organ transplants, Prevention of graft-vs.-host disease following bone marrow transplantation, Treatment of autoimmune diseases and conditions such as rheumatoid arthritis
ATC code: L04AA28
Product: D03222<US>

[Cross-references]
CAS: 706808-37-9
PubChem: 17397375
